Pathway: dTTP biosynthesis
Organism: Laribacter hongkongensis (strain HLHK9)

Class: Pyrimidine metabolism

Member: Thymidylate synthase, gene thyA (LHK_00786), UniProt C1D4I5, EC 2.1.1.45
  dUMP + (6R)-5,10-methylene-5,6,7,8-tetrahydrofolate = 7,8-dihydrofolate + dTMP [RHEA:12104]
  Location: Cytoplasm
  Function: Catalyzes the reductive methylation of 2'-deoxyuridine-5'-monophosphate (dUMP) to 2'-deoxythymidine-5'-monophosphate (dTMP) while utilizing 5,10-methylenetetrahydrofolate (mTHF) as the methyl donor and reductant in the reaction, yielding dihydrofolate (DHF) as a by-product. This enzymatic reaction provides an intracellular de novo source of dTMP, an essential precursor for DNA biosynthesis.
  Evidence for the pathway: by sequence model
